Text mining of the figure suggests these Homo sapiens genes: PRLH, PDPK1, PTEN, DDIT4, TSC2, TSC1, RHEB, RICTOR

Caption: The role of iron in regulating the mTOR signaling pathway. Note potential entry points where iron can directly and indirectly alter mTOR signaling. Figure adapted with permission from Wullschleger et al. (). Citations supporting the evidence for iron regulation are noted in parentheses.
Paper: The Role of Iron in Learning and Memory. Stephanie J. B. Fretham, et al. Adv Nutr. 2011 Mar;2(2):112-121. PMC3065765, Figure 3
Pathway figure: Iron in regulating the mTOR signaling pathway
